Regulated entity: RNF223
Type: protein
Organism: Homo sapiens
Identifier: E7ERA6
Protein name: RING finger protein 223

Curated causal relations that act on it:
Ub:E2 (complex: E2 conjugating enzyme, Ubiquitin) up-regulates the activity of RNF223 by ubiquitination.
  Evidence (PMID 34199813; Homo sapiens): The ubiquitination process is mediated sequentially by three classes of enzymes consisting of a Ub-activating enzyme E1, a Ub-conjugating enzyme E2, and a Ub ligase E3. Ub is first activated by E1 in an adenosine 5′-triphosphate (ATP)-dependent manner t